4-Coumarate <=> Naringin chalcone
KEGG reaction R08023

Equation
4-Coumarate <=> Naringin chalcone

Compounds
- 4-Coumarate (C00811, C9H8O3)
- Naringin chalcone (C16423, C27H32O14)

Substrate-product pairs
- 4-Coumarate / Naringin chalcone (RC01855)

Comment
- multi-step reaction
- incomplete reaction
